polycyclic aromatic hydrocarbons-DNA adduct
Homo sapiens, Comparative Toxicogenomics Database, MeSH C095911

Interactions in context:
- CYP1A1 protein polymorphism results in increased abundance of polycyclic aromatic hydrocarbons-DNA adduct (PMID 11967624)
- GSTM1 protein polymorphism results in increased abundance of polycyclic aromatic hydrocarbons-DNA adduct (PMID 11967624)
- GSTP1 protein polymorphism results in increased abundance of polycyclic aromatic hydrocarbons-DNA adduct (PMID 11967624)
- NAT2 protein polymorphism results in increased abundance of polycyclic aromatic hydrocarbons-DNA adduct (PMID 11967624)
- NQO1 protein polymorphism results in increased abundance of polycyclic aromatic hydrocarbons-DNA adduct (PMID 11967624)

Effects on cell and tissue processes:
- polycyclic aromatic hydrocarbons-DNA adduct results in decreased cognition, in Brain (PMID 17938742)
